# hsa-miR-28-3p

Organism: Homo sapiens
Source: DIANA-TarBase

Experimentally supported targets (73):
- CMPK1 (cytidine/uridine monophosphate kinase 1)
- SYT13 (synaptotagmin 13)
- NUDT21 (nudix hydrolase 21)
- FAM222B (family with sequence similarity 222 member B)
- GRPEL2 (GrpE like 2, mitochondrial)
- SEC24A (SEC24 homolog A, COPII component)
- PPM1A (protein phosphatase, Mg2+/Mn2+ dependent 1A)
- LRP2BP (LRP2 binding protein)
- RPS20 (ribosomal protein S20)
- EGFR (epidermal growth factor receptor)
- ZNF608 (zinc finger protein 608)
- MTA2 (metastasis associated 1 family member 2)
- INPP4A (inositol polyphosphate-4-phosphatase type I A)
- PDE4D (phosphodiesterase 4D)
- FEM1C (fem-1 homolog C)
- ZFP91 (ZFP91 zinc finger protein, atypical E3 ubiquitin ligase)
- NF1 (neurofibromin 1)
- KLHL8 (kelch like family member 8)
- S100A6 (S100 calcium binding protein A6)
- DENND4A (DENN domain containing 4A)
- HSP90AA1 (heat shock protein 90 alpha family class A member 1)
- RBM15B (RNA binding motif protein 15B)
- B2M (beta-2-microglobulin)
- TSPAN14 (tetraspanin 14)
- HM13 (histocompatibility minor 13)
- EMP1 (epithelial membrane protein 1)
- ZMPSTE24 (zinc metallopeptidase STE24)
- ZNF708 (zinc finger protein 708)
- CAPG (capping actin protein, gelsolin like)
- NFE2L1 (NFE2 like bZIP transcription factor 1)
- TLE4 (TLE family member 4, transcriptional corepressor)
- BMPER (BMP binding endothelial regulator)
- HSP90AB1 (heat shock protein 90 alpha family class B member 1)
- BAZ1B (bromodomain adjacent to zinc finger domain 1B)
- HIPK3 (homeodomain interacting protein kinase 3)
- OTUD4 (OTU deubiquitinase 4)
- MOCOS (molybdenum cofactor sulfurase)
- PHF14 (PHD finger protein 14)
- ZNF436 (zinc finger protein 436)
- DCTN4 (dynactin subunit 4)
- HAS2 (hyaluronan synthase 2)
- LPGAT1 (lysophosphatidylglycerol acyltransferase 1)
- EEF2K (eukaryotic elongation factor 2 kinase)
- TNRC6A (trinucleotide repeat containing adaptor 6A)
- DNAJA2 (DnaJ heat shock protein family (Hsp40) member A2)
- BLTP1 (bridge-like lipid transfer protein family member 1)
- N4BP2L2 (NEDD4 binding protein 2 like 2)
- SRSF1 (serine and arginine rich splicing factor 1)
- RBMS1 (RNA binding motif single stranded interacting protein 1)
- TRIM72 (tripartite motif containing 72)
- SRSF6 (serine and arginine rich splicing factor 6)
- SLC38A2 (solute carrier family 38 member 2)
- ACTR3 (actin related protein 3)
- TRIP12 (thyroid hormone receptor interactor 12)
- SIX4 (SIX homeobox 4)
- TPX2 (TPX2 microtubule nucleation factor)
- DENND5A (DENN domain containing 5A)
- NCOA3 (nuclear receptor coactivator 3)
- MOB1B (MOB kinase activator 1B)
- PCGF5 (polycomb group ring finger 5)
- CD47 (CD47 molecule)
- MCL1 (MCL1 apoptosis regulator, BCL2 family member)
- GNE (glucosamine (UDP-N-acetyl)-2-epimerase/N-acetylmannosamine kinase)
- GLCCI1 (glucocorticoid induced 1)
- DESI1 (desumoylating isopeptidase 1)
- PATL1 (PAT1 homolog 1, processing body mRNA decay factor)
- SMG7 (SMG7 nonsense mediated mRNA decay factor)
- UAP1 (UDP-N-acetylglucosamine pyrophosphorylase 1)
- OSTC (oligosaccharyltransferase complex non-catalytic subunit)
- VIPAS39 (VPS33B interacting protein, apical-basolateral polarity regulator, spe-39 homolog)
- EAPP (E2F associated phosphoprotein)
- TAOK1 (TAO kinase 1)
- SOD2 (superoxide dismutase 2)
